Curated chemical-gene interactions, Comparative Toxicogenomics Database
Organism: Gallus gallus

Interactions in context:
- the compound binds to and results in increased activity of HRH2 protein (PMID 12065605)

Compound: Dimaprit (MeSH D017259)
